Type: protein
Organism: Homo sapiens

Curated causal relations that act on it:
Ub:E2 (complex: E2 conjugating enzyme, Ubiquitin) up-regulates the activity of [this protein] by ubiquitination.
  Evidence (PMID 34199813; Homo sapiens): The ubiquitination process is mediated sequentially by three classes of enzymes consisting of a Ub-activating enzyme E1, a Ub-conjugating enzyme E2, and a Ub ligase E3. Ub is first activated by E1 in an adenosine 5′-triphosphate (ATP)-dependent manner t

Regulated entity: RNF217
Identifier: Q8TC41
Protein name: E3 ubiquitin-protein ligase RNF217